Transcription factor: Rbl2 (RB transcriptional corepressor like 2)
Species: Mus musculus
Database: TRRUST v2
Content: regulatory links found by sentence-based text mining and checked by hand

Activated targets (1):
- Sox2 (SRY (sex determining region Y)-box 2): PMID 25576924

Repressed targets (4):
- Brca1 (breast cancer 1, early onset): PMID 21701264
- Ccna2 (cyclin A2): PMID 15077161
- Pcna (proliferating cell nuclear antigen): PMID 9823308
- Rad51 (RAD51 recombinase): PMID 21701264

Targets, direction not stated (5):
- Alb (albumin): PMID 16452305
- Birc5 (baculoviral IAP repeat-containing 5): PMID 15271987
- Cdc25a (cell division cycle 25A): PMID 10969803
- Cdk2 (cyclin dependent kinase 2): PMID 16880527
- Stmn1 (stathmin 1): PMID 12446714
